Carbonic anhydrase 5A, mitochondrial (gene CA5A, UniProt P35218, HMDBP02404, locus 16q24.3); also called CA-VA, Carbonate dehydratase VA, Carbonic anhydrase VA

Organism: Homo sapiens
EC: 4.2.1.1
Location: Mitochondrion
General function: Involved in carbonate dehydratase activity
Specific function: Reversible hydration of carbon dioxide. Low activity.
Domains: Carb_anhydrase (PF00194)

Reactions
Hydrogen carbonate = CO(2)+ Water = CO(2) (experimental data)
reaction R00132 (experimental data)

Associated metabolites
Zinc; Carbon dioxide; Water; Hydrogen carbonate; Zonisamide (PMID 19703035, 18537527, 15837316, 18782051, 17762320, 17582922); Brinzolamide (PMID 14971907)

Gene Ontology
Biological process: bicarbonate transport; one-carbon metabolic process; small molecule metabolic process
Cellular component: mitochondrial matrix
Component: mitochondrion; intracellular membrane-bounded organelle; membrane-bounded organelle; organelle
Function: carbonate dehydratase activity; hydro-lyase activity; carbon-oxygen lyase activity; cation binding; lyase activity; ion binding; zinc ion binding; metal ion binding; binding; transition metal ion binding; catalytic activity
Molecular function: zinc ion binding; metal ion binding; carbonate dehydratase activity
Process: metabolic process; cellular metabolic process; one-carbon metabolic process

References
PMID 15489334, PMID 16807956, PMID 16686544, PMID 17127057, PMID 19186056, PMID 19206230, PMID 18618712, PMID 17314045, PMID 8356065, PMID 7490083